Causal activity model. Organism: Mus musculus.

1. activity of Col6a1 [mutant phenotype: PMID 31837950]
   occurs in: epithelial cell of lung [PMID 31837950]
   is causally upstream of or within regulation of cell size [mutant phenotype: PMID 31837950]
2. activity of Col6a1 [direct assay: PMID 31837950]
   occurs in: lung [PMID 31837950]
3. activity of Col6a1 [direct assay: PMID 31837950]
   occurs in: basement membrane [PMID 31837950]
4. activity of Col6a1 [mutant phenotype: PMID 31837950]
   is causally upstream of or within lung alveolus development [mutant phenotype: PMID 31837950]
5. activity of Col6a1 [mutant phenotype: PMID 31837950]
   is causally upstream of or within lung epithelial cell differentiation [mutant phenotype: PMID 31837950]
6. activity of Col6a1 [mutant phenotype: PMID 31837950]
   is causally upstream of or within lung morphogenesis [mutant phenotype: PMID 31837950]
7. activity of Col6a1 [mutant phenotype: PMID 31837950]
   is causally upstream of or within phosphatidylinositol 3-kinase/protein kinase B signal transduction [mutant phenotype: PMID 31837950]
8. activity of Col6a1 [mutant phenotype: PMID 31837950]
   is causally upstream of or within gene expression [mutant phenotype: PMID 31837950]

Gene products: Col6a1

Model: Col6a1 mouse PMID:31837950